Nitrobenzol (cpd04184) in ModelSEED biochemistry

formula C6H5NO2, charge 0, mass 123.0; SMILES O=[N+]([O-])c1ccccc1; InChIKey LQNUZADURLCDLV-UHFFFAOYSA-N

Synonyms: NITROBENZENE; Nitrobenzene; benzene-NO2; nitro-benzene; nitrobenzene; oil of mirbane

KEGG C06813; MetaCyc BENZENE-NO2; ChEBI 27798

Formed in:
- Nitrobenzol [inside] <=> Nitrobenzol [outside] (rxn33545)
Consumed in:
- NADPH + H+ + Nitrobenzol => H2O + NADP + Nitrosobenzene (rxn03701, EC 1.7.1.-)
- O2 + 2 H+ + Nitrobenzol => Nitrite + Catechol (rxn07520, EC 1.14.-.-)
- 2 NADPH + 2 H+ + Nitrobenzol => H2O + 2 NADP + N-Hydroxyarylamine (rxn25169, EC 1.7.1.16)
- NADH + O2 + H+ + Nitrobenzol => NAD + Nitrite + Catechol (rxn47840)